Reaction: a (4R)-4,2'-dihydroxyisoflavan (MNXM743760) = a pterocarpan (MNXM743977) + H2O (WATER)
Not balanced or not checked.
Compounds:
- a (4R)-4,2'-dihydroxyisoflavan (MNXM743760; metacycM:4R-4-2prime-dihydroxyisoflavans), C15H5O3*9, charge 0, SMILES [*]C1=C([*])C([*])=C2C(=C1[*])OC([*])C(C1=C(O)C([*])=C([*])C([*])=C1[*])[C@H]2O
- a pterocarpan (MNXM743977; metacycM:PTEROCARPANS), C15HO2*11, charge 0, SMILES [*]C1=C([*])C([*])=C2C(=C1[*])OC([*])C1([*])C3=C([*])C([*])=C([*])C([*])=C3OC21[*]
- H2O (WATER; mnx:WATER), H2O, charge 0, SMILES [H]O[H]

The same reaction in each source database:
- MetaCyc: a (4R)-4,2'-dihydroxyisoflavan => a pterocarpan + H2O

Names: pterocarpan synthase
EC numbers: 4.2.1.139 (pterocarpan synthase)
Source identifiers: MetaCyc RXN-18748
MetaNetX MNXR164063
